protein crumbs
KEGG ortholog K16681
Symbol: CRB

## Pathways
- Hippo signaling pathway (map04390)
- Hippo signaling pathway - fly (map04391)

## Diseases
- Retinitis pigmentosa (H00527)
- Focal segmental glomerulosclerosis (H00626)
- Leber congenital amaurosis (H00837)
- Pigmented paravenous chorioretinal atrophy (H01088)
- Ventriculomegaly with cystic kidney disease (H02951)

## Genes in model organisms
- Homo sapiens (human): CRB1, CRB2
- Mus musculus (house mouse): Crb1, Crb2
- Drosophila melanogaster (fruit fly): crb
- Caenorhabditis elegans (nematode): crb-1
- Rattus norvegicus (rat): Crb1, Crb2
- Danio rerio (zebrafish): crb1, crb2b, crb2a

## References
- Tepass U et al. crumbs encodes an EGF-like protein expressed on apical membranes of Drosophila epithelial cells and required for organization of epithelia. Cell 61:787-99 (1990) PMID:2344615
- Bulgakova NA and Knust E. The Crumbs complex: from epithelial-cell polarity to retinal degeneration. J Cell Sci 122:2587-96 (2009) doi:10.1242/jcs.023648
